MNXR118908: reaction in the MetaNetX namespace

Reaction: 2 NADH (MNXM10) + 2 acetyl-CoA (MNXM1104266) + 6-cis-tridecenoyl-CoA (MNXM147861) + 2 H(+) (MNXM1) + 2 H2O2 (MNXM732620) = 10Z-heptadecenoyl-CoA (MNXM1104006) + 2 CoA (MNXM727276) + 2 O2 (MNXM735438) + 2 NAD(+) (MNXM8) + 2 H2O (WATER)
Mass and charge balanced.

The same reaction in each source database:
- MetaCyc RXN-14770: 10-cis-heptadecenoyl-CoA + 2 coenzyme A + 2 NAD+ + 2 H2O + 2 dioxygen => 6-cis-tridecenoyl-CoA + 2 acetyl-CoA + 2 NADH + 2 hydrogen peroxide + 2 H+
- ModelSEED rxn42252: 2 H2O + 2 NAD + 2 O2 + 2 CoA + 10-cis-heptadecenoyl-CoA = 2 NADH + 2 Acetyl-CoA + 2 H2O2 + 2 H+ + 6-cis-tridecenoyl-CoA
